References for The Calix[4]Pyrrole Derivative Facilitator (CPDF) Family (TC 2.B.73)

Escobar, L., Q. Sun, and P. Ballester. (2023). Aryl-Extended and Super Aryl-Extended Calix[4]pyrroles: Design, Synthesis, and Applications. Acc Chem Res. [Epub: Ahead of Print]